Reactions and enzymes of one metabolic pathway
1. L-glutamate 1-semialdehyde = 5-aminolevulinate
   enzyme: glutamate-1-semialdehyde 2,1-aminomutase (EC 5.4.3.8) [Escherichia coli K-12 hemL; Arabidopsis thaliana GSA1, GSA2; Bacillus subtilis subsp. subtilis str. 168 gsaB, hemL]
   note: multi-step reaction   intermediate [(S)-4,5-diaminopentanoate]; natural substrates, multi-step reaction
   ids: KEGG R02272; MetaCyc GSAAMINOTRANS-RXN; BRENDA BR32
2. tRNAglu + L-glutamate + ATP = L-glutamyl-[tRNAGlu] + diphosphate + AMP
   enzyme: glutamate-tRNA ligase (EC 6.1.1.17) [Homo sapiens EARS2, EPRS1; Mus musculus Ears2, Eprs1; Saccharomyces cerevisiae S288C GUS1, MSE1; Escherichia coli K-12 gltX; Arabidopsis thaliana At5g26710, OVA3; Bacillus subtilis subsp. subtilis str. 168 gltX]
   note: natural substrates, nucleotide
   ids: MetaCyc GLURS-RXN
3. (S)-4-amino-5-oxopentanoate + NADP+ + tRNAglu = L-glutamyl-[tRNAGlu] + NADPH + H+
   enzyme: glutamyl-tRNA reductase (EC 1.2.1.70) [Escherichia coli K-12 hemA; Arabidopsis thaliana HEMA1, HEMA2, HEMA3; Bacillus subtilis subsp. subtilis str. 168 hemA]
   note: natural substrates, nucleotide
   ids: MetaCyc GLUTRNAREDUCT-RXN
4. 2 5-aminolevulinate = porphobilinogen + 2 H2O
   enzyme: porphobilinogen synthase (EC 4.2.1.24) [Homo sapiens ALAD; Mus musculus Alad; Saccharomyces cerevisiae S288C HEM2; Escherichia coli K-12 hemB; Arabidopsis thaliana HEMB1, HEMB2; Bacillus subtilis subsp. subtilis str. 168 hemB]
   note: natural substrates
   ids: KEGG R00036; MetaCyc PORPHOBILSYNTH-RXN; SABIO-RK 627; BRENDA BR22826
5. 4 porphobilinogen + H2O = hydroxymethylbilane + 4 NH3
   enzyme: hydroxymethylbilane synthase (EC 2.5.1.61) [Homo sapiens HMBS; Mus musculus Hmbs; Saccharomyces cerevisiae S288C HEM3; Escherichia coli K-12 hemC; Arabidopsis thaliana HEMC; Bacillus subtilis subsp. subtilis str. 168 hemC]
   note: multi-step reaction; natural substrates, multi-step reaction
   ids: KEGG R00084; MetaCyc OHMETHYLBILANESYN-RXN; SABIO-RK 669; BRENDA BR44288
6. hydroxymethylbilane = uroporphyrinogen III + H2O
   enzyme: uroporphyrinogen-III synthase (EC 4.2.1.75) [Homo sapiens UROS; Mus musculus Uros; Saccharomyces cerevisiae S288C HEM4; Escherichia coli K-12 hemD; Arabidopsis thaliana UROS; Bacillus subtilis subsp. subtilis str. 168 hemD]
   note: natural substrates
   ids: KEGG R03165; MetaCyc UROGENIIISYN-RXN; BRENDA BR452
Gene names in square brackets are Swiss-Prot proteins with that EC number.

Pathway: tetrapyrrole biosynthesis I (from glutamate) (MetaCyc pathway; reactions matched in BKMS-react)